Heme O biosynthesis in Synechocystis sp. (strain ATCC 27184 / PCC 6803 / Kazusa)

Class: Porphyrin-containing compound metabolism

Sub-pathway: heme O from protoheme
Step 1 of 1: Protoheme IX farnesyltransferase, gene ctaB (sll1899), UniProt Q79EF2, EC 2.5.1.141
  heme b + (2E,6E)-farnesyl diphosphate + H2O = Fe(II)-heme o + diphosphate [RHEA:28070]
  Location: Cell inner membrane; Multi-pass membrane protein
  Function: Converts heme B (protoheme IX) to heme O by substitution of the vinyl group on carbon 2 of heme B porphyrin ring with a hydroxyethyl farnesyl side group.
  Evidence for the pathway: by sequence model
